Organism: Bos taurus
Type: enzyme
EC: 1.1.1.300
General function: Lipid transport and metabolism
Specific function: Catalyzes the reduction of all-trans-retinal to all-trans-retinol in the presence of NADPH.

## Associated metabolites
NADP

Protein: Short-chain dehydrogenase/reductase 3 (gene DHRS3, UniProt O77769, BMDBP01289)